A compound

## Properties
  Formula: C16H15NO4
  Exact mass: 285.1001
  Mol weight: 285.29

## Classification
  Phytochemical compounds > Alkaloids > Alkaloids derived from tryptophan and anthranilic acid > Acridone alkaloids

This compound is Arborinine.
KEGG compound C10643

## Cross-references
  CAS: 5489-57-6
  PubChem: 12826
  ChEBI: 2804
  KNApSAcK: C00002137
  J-GLOBAL: J13.628J
